Ortholog: caspase 3
KEGG ortholog K02187
Symbol: CASP3
EC: 3.4.22.56

Pathways
* Platinum drug resistance (map01524)
* MAPK signaling pathway (map04010)
* p53 signaling pathway (map04115)
* Efferocytosis (map04148)
* Apoptosis (map04210)
* Apoptosis - multiple species (map04215)
* Cytosolic DNA-sensing pathway (map04623)
* Natural killer cell mediated cytotoxicity (map04650)
* IL-17 signaling pathway (map04657)
* TNF signaling pathway (map04668)
* Serotonergic synapse (map04726)
* Non-alcoholic fatty liver disease (map04932)
* AGE-RAGE signaling pathway in diabetic complications (map04933)
* Alcoholic liver disease (map04936)
* Alzheimer disease (map05010)
* Parkinson disease (map05012)
* Amyotrophic lateral sclerosis (map05014)
* Huntington disease (map05016)
* Prion disease (map05020)
* Pathways of neurodegeneration - multiple diseases (map05022)
* Epithelial cell signaling in Helicobacter pylori infection (map05120)
* Pathogenic Escherichia coli infection (map05130)
* Salmonella infection (map05132)
* Pertussis (map05133)
* Legionellosis (map05134)
* Toxoplasmosis (map05145)
* Amoebiasis (map05146)
* Tuberculosis (map05152)
* Hepatitis C (map05160)
* Hepatitis B (map05161)
* Measles (map05162)
* Human cytomegalovirus infection (map05163)
* Influenza A (map05164)
* Human papillomavirus infection (map05165)
* Kaposi sarcoma-associated herpesvirus infection (map05167)
* Herpes simplex virus 1 infection (map05168)
* Epstein-Barr virus infection (map05169)
* Human immunodeficiency virus 1 infection (map05170)
* Pathways in cancer (map05200)
* Viral carcinogenesis (map05203)
* Proteoglycans in cancer (map05205)
* MicroRNAs in cancer (map05206)
* Colorectal cancer (map05210)
* Small cell lung cancer (map05222)
* Viral myocarditis (map05416)
* Lipid and atherosclerosis (map05417)

Functional classification
* KEGG Orthology (KO) > Brite Hierarchies > Protein families: metabolism > Peptidases and inhibitors
* Enzymes > 3. Hydrolases > 3.4  Acting on peptide bonds (peptidases) > 3.4.22  Cysteine endopeptidases > 3.4.22.56  caspase-3
* Peptidases and inhibitors > Cysteine peptidases > Family C14: caspase family

Genes in model organisms
* Homo sapiens (human): CASP3
* Mus musculus (house mouse): Casp3
* Rattus norvegicus (rat): Casp3
* Danio rerio (zebrafish): casp3a, casp3b

Cross-references
* GO: 0097200

References
* Fernandes-Alnemri T et al. CPP32, a novel human apoptotic protein with homology to Caenorhabditis elegans cell death protein Ced-3 and mammalian interleukin-1 beta-converting enzyme. J Biol Chem 269:30761-4 (1994) PMID:7983002
* Brentnall M et al. Caspase-9, caspase-3 and caspase-7 have distinct roles during intrinsic apoptosis. BMC Cell Biol 14:32 (2013) doi:10.1186/1471-2121-14-32
